MNXR145843: 3-hydroxypimeloyl-[acp]-methyl-ester hydro-lyase

Reaction: 3-Hydroxypimeloyl-[acp] methyl ester (MNXM725915) = Enoylpimeloyl-[acp] methyl ester (MNXM727023) + H2O (WATER)
Not balanced or not checked.
Compounds:
- 3-Hydroxypimeloyl-[acp] methyl ester (MNXM725915; keggC:C20377), C8H13O4S*, charge 0, SMILES [*]SC(=O)CC(O)CCCC(=O)OC
- Enoylpimeloyl-[acp] methyl ester (MNXM727023; keggC:C20378), C8H11O3S*, charge 0, SMILES [*]SC(=O)/C=C/CCCC(=O)OC
- H2O (WATER; mnx:WATER), H2O, charge 0, SMILES [H]O[H]
EC numbers: 4.2.1.59 (3-hydroxyacyl-[acyl-carrier-protein] dehydratase)

The same reaction in each source database:
- KEGG R10121 (3-hydroxypimeloyl-[acp]-methyl-ester hydro-lyase): 3-Hydroxypimeloyl-[acp] methyl ester <=> Enoylpimeloyl-[acp] methyl ester + H2O
- ModelSEED rxn40020 (3-hydroxypimeloyl-[acp]-methyl-ester hydro-lyase): 3-Hydroxypimeloyl-[acp] methyl ester = H2O + Enoylpimeloyl-[acp] methyl ester
